# Plicatic acid
KEGG compound C10873

Properties
* Formula: C20H22O10
* Exact mass: 422.1213
* Mol weight: 422.38

Classification
* Phytochemical compounds > Phenylpropanoids > Lignans > Lignans

Cross-references
* CAS: 16462-65-0
* PubChem: 13056
* KNApSAcK: C00000634
* NIKKAJI: J14.327H
